Curated chemical-gene interactions, Comparative Toxicogenomics Database
Organism: Homo sapiens

Effects on cell and tissue processes:
- the compound results in increased positive regulation of cell death, in Neural Stem Cells, Cell Line, Tumor (PMID 26552463)

Compound: validamycin A (MeSH C030790)
